Molecular mechanism of glucose metabolism in wound healing
The role of glucose metabolism in wound healing: an overview. Tao Zhang, et al. Burns Trauma. 2025;13(NA). PMC12449070, F3

The molecular mechanism of glucose metabolism in wound healing. During wound healing, cells increase glucose uptake via GLUT transporters, activating glycolysis through key enzymes such as hexokinase (HK), phosphofructokinase-1 (PFK1), and pyruvate kinase (PKM). This generates ATP to fuel cell proliferation and migration, which are crucial for tissue repair. Lactate, produced by lactate dehydrogenase (LDH) under hypoxic conditions, helps regulate the wound pH, creating an acidic environment that facilitates healing. AMPK activation plays a vital role in enhancing glucose metabolism by promoting glycolytic flux and autophagy, ensuring cells meet their energy demands. Additionally, reactive oxygen species (ROS) produced during this process contribute to the proinflammatory response needed in the inflammatory phase. The PI3K–AKT–mTOR-HIF-1α pathway further supports glycolysis, promoting tissue regeneration and angiogenesis. The pentose phosphate pathway (PPP) provides essential biosynthetic precursors, aiding in cellular repair. This figure was created with BioRender (https://biorender.com)
